KDM6B (lysine (K)-specific demethylase 6B)
Signalling relations curated in SPIKE. Organism: Homo sapiens.

Downstream: KDM6B activates (+) the regulation of H3K27-unmet by H3K27-met by demethylation, acting on H3K27-met [Shi 2007, PMID 17909537]
Downstream: KDM6B activates (+) H3 by demethylation, acting on H3C7 [Wang 2010, PMID 20123895]